Organism: Escherichia coli K-12 MG1655
EC: 2.7.7.87
General function: threonylcarbamoyladenosine biosynthetic process
Specific function: Required for the formation of a threonylcarbamoyl group on adenosine at position 37 (t(6)A37) in tRNAs that read codons beginning with adenine. Catalyzes the conversion of L-threonine, bicarbonate/CO(2) and ATP to give threonylcarbamoyl-AMP (TC-AMP) as the acyladenylate intermediate, with the release of pyrophosphate. Is also able to catalyze the reverse reaction in vitro, i.e. the formation of ATP from TC-AMP and PPi. Shows higher affinity for the full-length tRNA(Thr) lacking only the t(6)A37 modification than for its fully modified counterpart. Could also be required for the maturation of 16S rRNA. Binds to double-stranded RNA but does not interact tightly with either of the ribosomal subunits, or the 70S particles.

Metabolites:
Adenosine triphosphate; Hydrogen carbonate; Hydrogen ion; L-Threonine; L-Threonylcarbamoyladenylate; Pyrophosphate; Water

Gene Ontology:
Function: ATP binding; cytoplasm; double-stranded RNA binding; nucleotidyltransferase activity; regulation of translational fidelity; rRNA processing; threonylcarbamoyladenosine biosynthetic process; tRNA binding

Protein: Threonylcarbamoyl-AMP synthase (tsaC, b3282, UniProt P45748)